gly-asn-L (cpd11581) in ModelSEED biochemistry

formula C6H11N3O4, charge 0, mass 189.0

Synonyms: glycyl-L-asparagine

Formed in:
- H2O [inside] + ATP [inside] + gly-asn-L [outside] => ADP [inside] + Phosphate [inside] + H+ [inside] + gly-asn-L [inside] (rxn05546, EC 3.A.1.5.-)
- H+ [outside] + gly-asn-L [outside] <=> H+ [inside] + gly-asn-L [inside] (rxn12542)
Consumed in:
- H2O + gly-asn-L <=> Glycine + L-Asparagine (rxn12645)